Organism: Jannaschia sp. CCS1
Source: RegPrecise 3
Regulator type: Transcription factor
Regulation mode: repressor
Size: 2 genes in 1 operons
Method: comparative genomics reconstruction; positions are relative to the first gene's start codon

Regulated operons:
- groS-groL. Site: TTGGCACTCGCGTTCGGTGAGTGCTAA at -72 (score 6.9). Genes: groS (Jann_3359): Heat shock protein 60 family co-chaperone GroES; groL (Jann_3358): Heat shock protein 60 family chaperone GroEL.

Regulon: HrcA regulon
Biological process: Heat shock response
Effector: Heat shock
Regulator family: HrcA
Regulator locus tag: Jann_0207
Regulog: HrcA - Rhodobacterales
